Caption: Two established mechanisms exist to produce unsaturated fatty acids. The E. coli system utilizes a bifunctional dehydratase/isomerase enzyme (FabA), which acts specifically on β-C10:0-ACP. The trans-2-C10:1-ACP product of the dehydratase reaction can either be reduced by FabI to continue through the saturated fatty acid pathway or undergo the FabA-dependent isomerization reaction to generate cis-3-C10:1-ACP. FabB is required to elongate this intermediate leading to an unsaturated fatty acid. In S. pneumoniae, there is a specific isomerase (FabM) that competes for substrate with the FabK enoyl-ACP reductase. A FabF isoform elongates unsaturated fatty acids in this organism. Other mechanisms exist, but the mechanistic understanding is limited (see section 2.2.3).
Paper: Bacterial Lipids: Metabolism and Membrane Homeostasis. Joshua B. Parsons, et al. Prog Lipid Res. ;52(3):249-276. PMC3665635, F3
Pathway figure: Bacterial Lipids: Metabolism and Membrane Homeostasis
